probable glutathione S-transferase (PA2473)

Organism: Pseudomonas aeruginosa PAO1
Location: Unknown
General function: aromatic amino acid family metabolic process
Specific function: protein binding, catalytic activity

Gene Ontology:
Component: cytoplasm
Function: protein binding; catalytic activity
Process: aromatic amino acid family metabolic process